EC 7.1.1.9: cytochrome-c oxidase (BRENDA) (part 9 of 16)

Specific activity:
- CuA depleted enzyme shows 15% activity of native and 75% activity of p-(hydroxymercuri)benzoate modified enzyme; Bos taurus [Li 1987]
- spectra of the A, PM, F and O inermediate state of enzyme catalysis by use of a special cuvette to measure optical changes of millisecond freeze-hyperquench powder samples at temperatures below -23°C.Catalytic cycle of cytochrome c oxidase at low temperature is similar to that at room temperature; Paracoccus denitrificans [Wiertz 2006]
- 0.0025 µmol/min/mg (activity in plasma membrane); Synechocystis sp. [Peschek 1988]
- 0.01 µmol/min/mg (activity in thylakoid membrane); Leptolyngbya boryana [Peschek 1988]
- 0.0141 µmol/min/mg; Nitrosomonas europaea [Yamazaki 1985]
- 0.015 µmol/min/mg (activity in plasma membrane of heterocysts); Trichormus variabilis [Peschek 1988]
- 0.015 µmol/min/mg (activity in thylakoid membrane); Synechococcus elongatus PCC 7942 = FACHB-805 [Peschek 1988]
- 0.018 µmol/min/mg; Bos taurus [Lee 1995]
- 0.02 µmol/min/mg (activity in thylakoid membrane); Synechocystis sp. [Peschek 1988]
- 0.032 µmol/min/mg (standard male); Mytilus edulis [Breton 2009]
- 0.033 µmol/min/mg; Crithidia fasciculata [Speijer 1996]
- 0.05 µmol/min/mg (activity in plasma membrane); Leptolyngbya boryana [Peschek 1988]
- 0.05 µmol/min/mg (recently masculinized); Mytilus edulis [Breton 2009]
- 0.06 µmol/min/mg (activity in plasma membrane); Synechococcus elongatus PCC 7942 = FACHB-805 [Peschek 1988]
- 0.12 µmol/min/mg (normal muscle); Mus musculus [Bera 2009]
- 0.217 µmol/min/mg (oxidation of horse cytochrome c); Bacillus sp. PS3 [Baines 1984]
- 0.258 µmol/min/mg (in the presence of cardiolipin); Nitrosomonas europaea [Yamazaki 1985]
- 0.38 µmol/min/mg (activity in thylakoid membrane of heterocysts); Trichormus variabilis [Peschek 1988]
- 0.51 µmol/min/mg (sarcoma tissue); Mus musculus [Bera 2009]
- 10.4 µmol/min/mg; Starkeya novella [Yamanaka 1980]
- 114 µmol/min/mg (oxidation of Candida krusei cytochrome c); Nitrobacter winogradskyi [Yamanaka 1981]
- 12 µmol/min/mg; Cytobacillus firmus [Kitada 1984]
- 121.7 µmol/min/mg; Trichormus variabilis [Häfele 1988]
- 147 µmol/min/mg; Ipomoea batatas [Maeshima 1978]
- 147 µmol/min/mg (cytochrome c); Ipomoea batatas [Maeshima 1987]
- 190 µmol/min/mg; Saccharomyces cerevisiae [Mason 1973]
- 2.7 µmol/min/mg (strain MON-1); Acidithiobacillus ferrooxidans [Sugio 2008]
- 24 µmol/min/mg (cytochrome c); Pseudomonas sp. [Fukumori 1985]
- 3.58 µmol/min/mg; Leptolyngbya foveolarum [Häfele 1989]
- 50.7 µmol/min/mg (oxidation of horse heart cytochrome c); Rhodopseudomonas palustris [King 1976]
- 52.5 µmol/min/mg (strain MON-1, 19.4fold purified); Acidithiobacillus ferrooxidans [Sugio 2008]
- 8.4 µmol/min/mg (oxidation of horse ferrocytochrome c); Erythrobacter longus [Fukumori 1987]

Function:
- malfunction (COX11 knockdown leads to reduced pollen germination); Arabidopsis thaliana [Radin 2015]
- malfunction (T cell cytochrome c oxidase dysfunction results in apoptosis in vitro); Mus musculus [Tarasenko 2017]
- malfunction (a CcoM deletion strain displays altered growth rates under anaerobic denitrifying conditions); Pseudomonas stutzeri [Kohlstaedt 2016]
- malfunction (a site-specific target disturbance of the electron transport chain at complex IV is a possible source for CH4 formation in plant cells); Beta vulgaris, Nicotiana tabacum, Vitis vinifera [Wishkerman 2011]
- malfunction (cardiomyocyte hypertrophy induced by phenylephrine is accompanied by suppression of cytochrome c oxidase activity); Rattus norvegicus [Zuo 2013]
- malfunction (enzyme deficiency manifests as the Leigh syndrome in humans); Homo sapiens [Kovarova 2016]
- metabolism (cytochrome c oxidase is the terminal enzyme in the respiratory electron transport chain of mitochondria. It catalyzes the reduction of oxygen to water to generate the electrochemical proton gradient across the mitochondrial membrane that powers the production of ATP. The enzyme takes up four electrons from the positively charged P side (outside) of the membrane and four protons from the negatively charged N side (inside) for the reduction of dioxygen to two water molecules); Bos taurus [Kim 2012]
- metabolism (sequential assembly model of cbb3 cytochrome c oxidase. The CcoQ subunit is required for the early maturation step, CcoQ first associates with CcoN before the CcoNQ-CcoO interaction. CcoP associates to CcoNQO subcomplex in the late maturation step, and once the CcoNQOP complex is fully formed, CcoQ is released for degradation by the FtsH protease. Under microaerobiosis conditions, the wild-type strain reduces oxygen at a rate of 5.8% of dissolved oxygen/h. The O2 consumption rate is greatly and similarly affected in subunit mutants CcoN, CcoO and CcoP, but only reduced in a mutant lacking CcoQ); Rubrivivax gelatinosus [Durand 2018]
- metabolism (the cytochrome c oxidase plays an important role in regulating endogenous nitric oxide concentrations); Homo sapiens [Unitt 2010]
- physiological function (COX11 is a mitochondrial chaperone, which plays an important role for plant growth and pollen germination as an essential cytochrome c oxidase complex assembly factor); Arabidopsis thaliana [Radin 2015]
- physiological function (CcoM plays a role in anaerobic respiration); Pseudomonas stutzeri [Kohlstaedt 2016]
- physiological function (cytochrome c oxidase plays a vital role in mitigating given light stress); Desmonostoc muscorum [Bhargava 2016]
- physiological function (cytochrome c oxidase regulates activation and proliferation in T cells through apoptosis); Mus musculus [Tarasenko 2017]
- physiological function (mitochondrial glycerol 3-phosphate oxidation is controlled by adenylates through allosteric regulation of cytochrome c oxidase (COX) activity in flight muscle. ADP significantly activates respiratory rates linked to glycerol 3-phosphate oxidation, in a protonmotive force-independent manner. ADP activates respiration through a slightly cooperative mechanism. COX activity ias allosterically activated by ADP. ATP exerts powerful inhibitory effects on respiratory rates linked to glycerol 3-phosphate oxidation and on COX activity); Aedes aegypti [Gaviraghi 2019]
- physiological function (the enzyme is a specific intra-mitochondrial site of age-related deterioration, which has a broad impact on mitochondrial physiology. The decline in enzyme activity during aging is associated with selective losses in the levels of both nuclear and mitochondrial DNA-encoded enzyme subunits); Drosophila melanogaster [Ren 2010]
- physiological function (the respiratory supercomplex factor Rcf 1 binds to intact cytochrome c oxidase. Removal of Rcf1 yields two CytcO sub-populations. One of these sub-population displays unperturbed absorption spectra, CO-recombination kinetics and internal electron transfer. In the other population, the midpoint potential of the catalytic site is lowered and CO recombination is accelerated); Saccharomyces cerevisiae [Schaefer 2018]

Expression:
- down-regulated (Leigh syndrome most frequent trigger is deficiency of cytochrome c oxidase caused by mutations in the SURF1 gene); Homo sapiens [Bundschuh 2009]
- down-regulated (enzyme activity declines progressively with age between 10 and 47 days by 33%); Drosophila melanogaster [Ren 2010]
- down-regulated (mutated human superoxide dismutase, SOD1, decreases the Cytox activity, but not the protein content of the Cytox subunit II); Mus musculus [Arciello 2010]
- down-regulated (purified actin and Hsp90 maintain RNA-binding ability and specificity, inhibiting the COXIV messenger translation); Rattus norvegicus [Cannino 2009]
- down-regulated (there is a significant age-dependent decline in the cytochrome c oxidase activity); Rattus norvegicus [Petrosillo 2013]
- up-regulated (cbb3-Cox activity and expression are maximal under microaerobiosis); Rubrivivax gelatinosus [Durand 2018]
- up-regulated (exposure of mouse Hepa1-6 cells to 10-30 microM pyrroloquinoline quinone for 24-48 h results in increased cytochrome c oxidase activity); Mus musculus [Chowanadisai 2010]
- up-regulated (expression of gelsolin in APP/Ps1 mice increases mitochondrial complex IV activity); Mus musculus [Antequera 2009]
- up-regulated (the activity of cytochrome c oxidase is enhanced many folds under diazotrophic growth condition); Desmonostoc muscorum [Bhargava 2016]

Localisation:
- cytochrome oxidase unilamellar vesicles (COV). Purified COV contains approximately 1 COX molecule per liposome. Purified COV exhibits similar physical properties as unpurified COV; Cereibacter sphaeroides [Cvetkov 2007]
- cytoplasm (the recombinant protein is found in the cytoplasmic fraction); Streptomyces viridochromogenes [Trubitsina 2015]
- cytoplasmic membrane; Paracoccus denitrificans, Synechocystis sp. [Ludwig 1987, Bernroitner 2009]
- inner membrane; Mus musculus [Jones 2008]
- inner membrane (AtCOX19 isoforms are imported into mitochondria in vitro and are attached to the inner membrane facing the intermembrane space); Arabidopsis thaliana [Attallah 2007]
- membrane; Magnetospirillum magnetotacticum, Helicobacter pylori, Pseudomonas stutzeri, Cereibacter sphaeroides, Bos taurus, Pseudomonas putida, Geobacillus thermodenitrificans, Paracoccus denitrificans [Tamegai 1994, Tsukita 1999, Urbani 2001, Qin 2007, Vygodina 2007, Murray 2007, Ugidos 2008, Kabashima 2010, Hiser 2013, Kozuch 2013, Xie 2014, Shinzawa-Itoh 2019]
- membrane (protoplast membrane vesicles); Micrococcus luteus [Heinz 1994]
- membrane (the near N-terminus ca. 2/3 of the MCOX2e region contains an interspecifically variable number of predicted transmembrane helices); Lampsilis straminea, Lemiox rimosus, Obliquaria reflexa, Obovaria olivaria, Plectomerus dombeyanus, Pleurobema sintoxia, Popenaias popeii, Ptychobranchus fasciolaris, Quadrula quadrula, Cyclonaias pustulosa, Toxolasma glans, Venustaconcha ellipsiformis, Ortmanniana ligamentina, Amblema plicata [Chapman 2008]
- membrane (the near N-terminus ca.2/3 of the MCOX2e region contains an interspecifically variable number of predicted transmembrane helices); Hamiota subangulata, Pronodularia japanensis, Lampsilis hydiana, Lampsilis ovata, Cyrtonaias tampicoensis, Fusconaia flava, Glebula rotundata [Chapman 2008]
- mitochondrial inner membrane; Rattus norvegicus, Mus musculus, Bos taurus [Parihar 2008, Samavati 2008]
- mitochondrial membrane; Saccharomyces cerevisiae, Rattus norvegicus, Bos taurus, Crithidia fasciculata [Geier 1995, Lee 1995, Speijer 1996, Braun 2009, Sedlak 2014, Torras 2017]
- mitochondrial membrane (possible arrangement of subunits in membrane); eukaryota [Hill 1986]
- mitochondrion; Rattus norvegicus, Bos taurus, Arabidopsis thaliana, Homo sapiens, Leishmania donovani, Mus musculus, synthetic construct, Saccharomyces cerevisiae, Drosophila yakuba, Drosophila melanogaster, Phortica variegata, Phortica semivirgo, Phortica okadai, Cacoxenus indagator, Amiota alboguttata, Gitona distigma, Amiota albilabris, Amiota basdeni, Acletoxenus formosus, Leucophenga maculata, Paraleucophenga invicta, Stegana furta, Stegana mehadiae, Felis catus, Filaria martis, Cereibacter sphaeroides, Penaeus monodon, Penaeus setiferus, Penaeus vannamei, Penaeus japonicus, Panulirus japonicus, Penaeus aztecus, Penaeus brasiliensis, Penaeus brevirostris, Penaeus californiensis, Penaeus notialis, Penaeus chinensis, Penaeus indicus, Penaeus merguiensis, Penaeus stylirostris, Penaeus semisulcatus, Penaeus latisulcatus, Metapenaeus ensis, Metapenaeus affinis, Metapenaeus sp., Parapenaeus longirostris, Parapenaeus fissuroides, Pleoticus muelleri, Solenocera agassizii, Solenocera crassicornis, Solenocera koelbeli, eukaryota, Mytilus edulis, Paracoccus denitrificans, Odontotermes obesus, Beta vulgaris, Nicotiana tabacum, Vitis vinifera, Aedes aegypti [Kako 2004, Cooper 2003, Lee 2005, Millar 2004, Campian 2007, Crouch 2005, Hargreaves 2007, Streck 2007, Guo 2007, Luque-Ortega 2007, Vygodina 2007, Pilet 2007, Iheagwara 2007, Napoli 2007, Cooper 2008, Murray 2007, Barnett 2008, Fontanesi 2008, Li 2007, Borutaite 2007, Norman 2007, Jekabsone 2007, Johnson 2008, Otranto 2008, Helling 2008]
- mitochondrion; further papers [Jones 2008, Katyare 2008, Merkuleva 2007, Jung 2007, Huettemann 2008, Otranto 2007, Racay 2008, Attallah 2007, Cvetkov 2007, Sakudo 2008, Kaplan 2007, Piel 2008, Ammari 2008, Calo-Mata 2009, Bera 2009, Collman 2009a, Bundschuh 2009, Chowanadisai 2010, Breton 2009, Arciello 2010, Cannino 2009, Antequera 2009, Collman 2009c, Koepke 2009, Ramzan 2010]

References:
[Maeshima 1987] Maeshima, M.; Hattori, T.; Asahi, T. Purification of complexes II and IV from plant mitochondria (1987), Methods Enzymol., 148, 491-501.
[Ludwig 1987] Ludwig, B. Cytochrome c oxidase in prokaryotes (1987), FEMS Microbiol. Rev., 46, 41-56.
[Häfele 1989] Häfele, U.; Scherer, S.; Böger, P. Cytochrome c oxidase of the cyanobacterium Phormidium foveolarum (1989), Z. Naturforsch. C, 44, 378-383.
[Peschek 1988] Peschek, G.A.; Molitor, V.; Trnka, M.; Wastyn, M.; Erber, W. Characterization of cytochrome-c oxidase in isolated and purified plasma and thylakoid membranes from cyanobacteria (1988), Methods Enzymol., 167, 437-449.
[Häfele 1988] Häfele, U.; Scherer, S.; Böger, P. Cytochrome aa3 from heterocysts of the cyanobacterium Anabaena variabilis: isolation and spectral characterization (1988), Biochim. Biophys. Acta, 934, 186-190.
[Fukumori 1987] Fukumori, Y.; Watanabe, K.; Yamanaka, T. Cytochrome aa3 from the aerobic photoheterotroph Erythrobacter longus: purification, and enzymatic and molecular features (1987), J. Biochem., 102, 777-784.
[Li 1987] Li, M.P.; Gelles, J.; Chan, S.I.; Sullivan, R.J.; Scott, R.A. Extended X-ray absorption fine structure of copper in CuA-depleted, p-(hydroxymercuri)benzoate-modified, and native cytochrome c oxidase (1987), Biochemistry, 26, 2091-2095.
[Hill 1986] Hill, B.C.; Greenwood, C.; Nicholls, P. Intermediate steps in the reaction of cytochrome oxidase with molecular oxygen (1986), Biochim. Biophys. Acta, 853, 91-113.
[Yamazaki 1985] Yamazaki, T.; Fukumori, Y.; Yamanaka, T. Cytochrome a1 of Nitrosomonas europaea resemble aa3-type cytochrome c oxidase in many respects (1985), Biochim. Biophys. Acta, 810, 174-183.
[Fukumori 1985] Fukumori, Y.; Nakayama, K.; Yamanaka, T. Cytochrome c oxidase of Pseudomonas AM 1: purification, and molecular and enzymatic properties (1985), J. Biochem., 98, 493-499.
[Baines 1984] Baines, B.; Hubbard, J.A.M.; Poole, R.K. Purification and partial characterization of two cytochrome oxidases (caa3 and o) from the thermophilic bacterium PS3 (1984), Biochim. Biophys. Acta, 766, 438-445.
[Kitada 1984] Kitada, M.; Krulwich, T.A. Purification and characterization of the cytochrome oxidase from alkalophilic Bacillus firmus RAB (1984), J. Bacteriol., 158, 963-966.
[Yamanaka 1981] Yamanaka, T.; Kamita, Y.; Fukumori, Y. Molecular and enzymatic properties of cytochrome aa3-type terminal oxidase derived from Nitrobacter agilis (1981), J. Biochem., 89, 265-273.
[Yamanaka 1980] Yamanaka, T.; Fujii, K. Cytochrome a-type terminal oxidase derived from Thiobacillus novellus. Molecular and enzymatic properties (1980), Biochim. Biophys. Acta, 591, 53-62.
[Maeshima 1978] Maeshima, M.; Asahi, T. Purification and characterization of sweet potato cytochrome c oxidase (1978), Arch. Biochem. Biophys., 187, 423-430.
[King 1976] King, M.T.; Drews, G. Isolation and partial characterization of the cytochrome oxidase from Rhodopseudomonas palustris (1976), Eur. J. Biochem., 68, 5-12.
[Mason 1973] Mason, T.L.; Poyton, R.O.; Wharton, D.C.; Schatz, G. Cytochrome c oxidase from bakers yeast. I. Isolation and properties (1973), J. Biol. Chem., 248, 1346-1354.
[Heinz 1994] Heinz, G.; Dose, K.; Nawroth, T. Purification of a cytochrome aa3 terminal oxidase from protoplast membrane vesicles of Micrococcus luteus (1994), FEMS Microbiol. Lett., 124, 173-178.
[Tamegai 1994] Tamegai, H.; Fukumori, Y. Purification, and some molecular and enzymic features of a novel ccb-type cytochrome c oxidase from a microaerobic denitrifier, Magnetospirillum magnetotacticum (1994), FEBS Lett., 347, 22-26.
[Geier 1995] Geier, B.M.; Schagger, H.; Ortwein, C.; Link, T.A.; Hagen, W.R.; Brandt, U.; Von Jagow, G. Kinetic properties and ligand binding of the eleven-subunit cytochrome-c oxidase from Saccharomyces cerevisiae isolated with a novel large-scale purification method (1995), Eur. J. Biochem., 227, 296-302.
[Lee 1995] Lee, J.Y.; Lee, S.J. Enzymic properties of cytochrome oxidase from bovine heart and rat tissues (1995), J. Biochem. Mol. Biol., 28, 254-260.
[Speijer 1996] Speijer, D.; Muijsers, A.O.; Dekker, H.; de Haan, A.; Breek, C.K.; Albracht, S.P.; Benne, R. Purification and characterization of cytochrome c oxidase from the insect trypanosomatid Crithidia fasciculata (1996), Mol. Biochem. Parasitol., 79, 47-59.
[Tsukita 1999] Tsukita, S.; Koyanagi, S.; Nagata, K.; Koizuka, H.; Akashi, H.; Shimoyama, T.; Tamura, T.; Sone, N. Characterization of a cb-type cytochrome c oxidase from Helicobacter pylori (1999), J. Biochem., 125, 194-201.
[Urbani 2001] Urbani, A.; Gemeinhardt, S.; Warne, A.; Saraste, M. Properties of the detergent solubilised cytochrome c oxidase (cytochrome cbb(3)) purified from Pseudomonas stutzeri (2001), FEBS Lett., 508, 29-35.
[Kako 2004] Kako, K.; Takehara, A.; Arai, H.; Onodera, T.; Takahashi, Y.; Hanagata, H.; Ogra, Y.; Takagi, H.; Kodama, H.; Suzuki, K.T.; Munekata, E.; Fukamizu, A. A selective requirement for copper-dependent activation of cytochrome c oxidase by Cox17p (2004), Biochem. Biophys. Res. Commun., 324, 1379-1385.
[Cooper 2003] Cooper, C.E.; Davies, N.A.; Psychoulis, M.; Canevari, L.; Bates, T.E.; Dobbie, M.S.; Casley, C.S.; Sharpe, M.A. Nitric oxide and peroxynitrite cause irreversible increases in the K(m) for oxygen of mitochondrial cytochrome oxidase: in vitro and in vivo studies (2003), Biochim. Biophys. Acta, 1607, 27-34.
[Lee 2005] Lee, I.; Salomon, A.R.; Ficarro, S.; Mathes, I.; Lottspeich, F.; Grossman, L.; Hüttemann, M. cAMP-dependent tyrosine phosphorylation of subunit I inhibits cytochrome c oxidase activity (2005), J. Biol. Chem., 280, 6094-6110.
[Millar 2004] Millar, A.H.; Eubel, H.; Jansch, L.; Kruft, V.; Heazlewood, J.L.; Braun, H.P. Mitochondrial cytochrome c oxidase and succinate dehydrogenase complexes contain plant specific subunits (2004), Plant Mol. Biol., 56, 77-90.
[Wiertz 2006] Wiertz, F.G.; de Vries, S. Low-temperature kinetic measurements of microsecond freeze-hyperquench (MHQ) cytochrome oxidase monitored by UV-visible spectroscopy with a newly designed cuvette (2006), Biochem. Soc. Trans., 34, 136-138.
[Campian 2007] Campian, J.L.; Gao, X.; Qian, M.; Eaton, J.W. Cytochrome C oxidase activity and oxygen tolerance (2007), J. Biol. Chem., 282, 12430-12438.
[Crouch 2005] Crouch, P.J.; Blake, R.; Duce, J.A.; Ciccotosto, G.D.; Li, Q.X.; Barnham, K.J.; Curtain, C.C.; Cherny, R.A.; Cappai, R.; Dyrks, T.; Masters, C.L.; Trounce, I.A. Copper-dependent inhibition of human cytochrome c oxidase by a dimeric conformer of amyloid-beta1-42 (2005), J. Neurosci., 25, 672-679.
[Hargreaves 2007] Hargreaves, I.P.; Duncan, A.J.; Wu, L.; Agrawal, A.; Land, J.M.; Heales, S.J. Inhibition of mitochondrial complex IV leads to secondary loss complex II-III activity: implications for the pathogenesis and treatment of mitochondrial encephalomyopathies (2007), Mitochondrion, 7, 284-287.
[Streck 2007] Streck, E.L.; Rezin, G.T.; Barbosa, L.M.; Assis, L.C.; Grandi, E.; Quevedo, J. Effect of antipsychotics on succinate dehydrogenase and cytochrome oxidase activities in rat brain (2007), Naunyn Schmiedebergs Arch. Pharmacol., 376, 127-133.
[Guo 2007] Guo, D.; Nguyen, T.; Ogbi, M.; Tawfik, H.; Ma, G.; Yu, Q.; Caldwell, R.W.; Johnson, J.A. Protein kinase C-epsilon coimmunoprecipitates with cytochrome oxidase subunit IV and is associated with improved cytochrome-c oxidase activity and cardioprotection (2007), Am. J. Physiol. Heart Circ. Physiol., 293, H2219-H2230.
[Luque-Ortega 2007] Luque-Ortega, J.R.; Rivas, L. Miltefosine (hexadecylphosphocholine) inhibits cytochrome c oxidase in Leishmania donovani promastigotes (2007), Antimicrob. Agents Chemother., 51, 1327-1332.
[Qin 2007] Qin, L.; Mills, D.A.; Hiser, C.; Murphree, A.; Garavito, R.M.; Ferguson-Miller, S.; Hosler, J. Crystallographic location and mutational analysis of Zn and Cd inhibitory sites and role of lipidic carboxylates in rescuing proton path mutants in cytochrome c oxidase (2007), Biochemistry, 46, 6239-6248.
[Vygodina 2007] Vygodina, T.V.; Konstantinov, A.A. Peroxidase activity of mitochondrial cytochrome c oxidase (2007), Biochemistry (Moscow), 72, 1056-1064.
[Pilet 2007] Pilet, E.; Nitschke, W.; Liebl, U.; Vos, M.H. Accommodation of NO in the active site of mammalian and bacterial cytochrome c oxidase aa3 (2007), Biochim. Biophys. Acta, 1767, 387-392.
[Iheagwara 2007] Iheagwara, K.N.; Thom, S.R.; Deutschman, C.S.; Levy, R.J. Myocardial cytochrome oxidase activity is decreased following carbon monoxide exposure (2007), Biochim. Biophys. Acta, 1772, 1112-1116.
[Napoli 2007] Napoli, E.; Morin, D.; Bernhardt, R.; Buckpitt, A.; Cortopassi, G. Hemin rescues adrenodoxin, heme a and cytochrome oxidase activity in frataxin-deficient oligodendroglioma cells (2007), Biochim. Biophys. Acta, 1772, 773-780.
[Cooper 2008] Cooper, C.E.; Mason, M.G.; Nicholls, P. A dynamic model of nitric oxide inhibition of mitochondrial cytochrome c oxidase (2008), Biochim. Biophys. Acta, 1777, 867-876.
[Sugio 2008] Sugio, T.; Fujii, M.; Ninomiya, Y.; Kanao, T.; Negishi, A.; Takeuchi, F. Reduction of Hg2+ with reduced mammalian cytochrome c by cytochrome c oxidase purified from a mercury-resistant acidithiobacillus ferrooxidans strain, MON-1 (2008), Biosci. Biotechnol. Biochem., 72, 1756-1763.
[Murray 2007] Murray, J.; Schilling, B.; Row, R.H.; Yoo, C.B.; Gibson, B.W.; Marusich, M.F.; Capaldi, R.A. Small-scale immunopurification of cytochrome c oxidase for a high-throughput multiplexing analysis of enzyme activity and amount (2007), Biotechnol. Appl. Biochem., 48, 167-178.
[Chapman 2008] Chapman, E.G.; Piontkivska, H.; Walker, J.M.; Stewart, D.T.; Curole, J.P.; Hoeh, W.R. Extreme primary and secondary protein structure variability in the chimeric male-transmitted cytochrome c oxidase subunit II protein in freshwater mussels: evidence for an elevated amino acid substitution rate in the face of domain-specific purifying sele (2008), BMC Evol. Biol., 8, 165.
[Ugidos 2008] Ugidos, A.; Morales, G.; Rial, E.; Williams, H.D.; Rojo, F. The coordinate regulation of multiple terminal oxidases by the Pseudomonas putida ANR global regulator (2008), Environ. Microbiol., 10, 1690-1702.
[Barnett 2008] Barnett, M.; Lin, D.; Akoyev, V.; Willard, L.; Takemoto, D. Protein kinase C epsilon activates lens mitochondrial cytochrome c oxidase subunit IV during hypoxia (2008), Exp. Eye Res., 86, 226-234.
[Fontanesi 2008] Fontanesi, F.; Jin, C.; Tzagoloff, A.; Barrientos, A. Transcriptional activators HAP/NF-Y rescue a cytochrome c oxidase defect in yeast and human cells (2008), Hum. Mol. Genet., 17, 775-788.
[Parihar 2008] Parihar, A.; Vaccaro, P.; Ghafourifar, P. Nitric oxide irreversibly inhibits cytochrome oxidase at low oxygen concentrations: evidence for inverse oxygen concentration-dependent peroxynitrite formation (2008), IUBMB Life, 60, 64-67.
[Li 2007] Li, Y.; DAurelio, M.; Deng, J.H.; Park, J.S.; Manfredi, G.; Hu, P.; Lu, J.; Bai, Y. An assembled complex IV maintains the stability and activity of complex I in mammalian mitochondria (2007), J. Biol. Chem., 282, 17557-17562.
[Borutaite 2007] Borutaite, V.; Brown, G.C. Mitochondrial regulation of caspase activation by cytochrome oxidase and tetramethylphenylenediamine via cytosolic cytochrome c redox state (2007), J. Biol. Chem., 282, 31124-31130.
[Samavati 2008] Samavati, L.; Lee, I.; Mathes, I.; Lottspeich, F.; Huettemann, M. Tumor necrosis factor alpha inhibits oxidative phosphorylation through tyrosine phosphorylation at subunit I of cytochrome c oxidase (2008), J. Biol. Chem., 283, 21134-21144.
[Norman 2007] Norman, J.P.; Perry, S.W.; Kasischke, K.A.; Volsky, D.J.; Gelbard, H.A. HIV-1 trans activator of transcription protein elicits mitochondrial hyperpolarization and respiratory deficit, with dysregulation of complex IV and nicotinamide adenine dinucleotide homeostasis in cortical neurons (2007), J. Immunol., 178, 869-876.
[Jekabsone 2007] Jekabsone, A.; Neher, J.J.; Borutaite, V.; Brown, G.C. Nitric oxide from neuronal nitric oxide synthase sensitises neurons to hypoxia-induced death via competitive inhibition of cytochrome oxidase (2007), J. Neurochem., 103, 346-356.
[Johnson 2008] Johnson, W.T.; Anderson, C.M. Cardiac cytochrome C oxidase activity and contents of subunits 1 and 4 are altered in offspring by low prenatal copper intake by rat dams (2008), J. Nutr., 138, 1269-1273.
[Otranto 2008] Otranto, D.; Stevens, J.R.; Testini, G.; Cantacessi, C.; Maca, J. Molecular characterization and phylogenesis of Steganinae (Diptera, Drosophilidae) inferred by the mitochondrial cytochrome c oxidase subunit 1 (2008), Med. Vet. Entomol., 22, 37-47.
[Helling 2008] Helling, S.; Vogt, S.; Rhiel, A.; Ramzan, R.; Wen, L.; Marcus, K.; Kadenbach, B. Phosphorylation and kinetics of mammalian cytochrome c oxidase (2008), Mol. Cell. Proteomics, 7, 1714-1724.
[Jones 2008] Jones, F.S.; Jing, J.; Stonehouse, A.H.; Stevens, A.; Edelman, G.M. Caffeine stimulates cytochrome oxidase expression and activity in the striatum in a sexually dimorphic manner (2008), Mol. Pharmacol., 74, 673-684.
[Katyare 2008] Katyare, S.S.; Patel, S.P.; Modi, H.R. Diabetic modulation of the temperature kinetics properties of cytochrome oxidase activity in rat brain mitochondria (2008), Neurochem. Res., 33, 422-429.
[Merkuleva 2007] Merkuleva, N.S. A periodic pattern in the distribution of cytochrome oxidase activity in the visual cortex in kittens (2007), Neurosci. Behav. Physiol., 37, 535-537.
[Jung 2007] Jung, M.E.; Agarwal, R.; Simpkins, J.W. Ethanol withdrawal posttranslationally decreases the activity of cytochrome c oxidase in an estrogen reversible manner (2007), Neurosci. Lett., 416, 160-164.
[Huettemann 2008] Huettemann, M.; Lee, I.; Kreipke, C.W.; Petrov, T. Suppression of the inducible form of nitric oxide synthase prior to traumatic brain injury improves cytochrome c oxidase activity and normalizes cellular energy levels (2008), Neuroscience, 151, 148-154.
[Otranto 2007] Otranto, D.; Lia, R.P.; Cantacessi, C.; Brianti, E.; Traversa, D.; Giannetto, S. Filaria martis Gmelin 1790 (Spirurida, Filariidae) affecting beech marten (Martes foina): morphological description and molecular characterisation of the cytochrome oxidase c subunit I (2007), Parasitol. Res., 101, 877-883.
[Racay 2008] Racay, P.; Tatarkova, Z.; Drgova, A.; Kaplan, P.; Dobrota, D. Ischemia-reperfusion induces inhibition of mitochondrial protein synthesis and cytochrome C oxidase activity in rat hippocampus (2008), Physiol. Res., 58, 127-138.
[Attallah 2007] Attallah, C.V.; Welchen, E.; Pujol, C.; Bonnard, G.; Gonzalez, D.H. Characterization of Arabidopsis thaliana genes encoding functional homologues of the yeast metal chaperone Cox19p, involved in cytochrome c oxidase biogenesis (2007), Plant Mol. Biol., 65, 343-355.
[Cvetkov 2007] Cvetkov, T.L.; Prochaska, L.J. Biophysical and biochemical characterization of reconstituted and purified Rhodobacter sphaeroides cytochrome c oxidase in phospholipid vesicles sheds insight into its functional oligomeric structure (2007), Protein Expr. Purif., 56, 189-196.
[Sakudo 2008] Sakudo, A.; Taniuchi, Y.; Kobayashi, T.; Onodera, T.; Ikuta, K. Normal cytochrome C oxidase activity in prion protein gene-deficient mice (2008), Protein Pept. Lett., 15, 250-254.
[Kaplan 2007] Kaplan, P.; Tatarkova, Z.; Racay, P.; Lehotsky, J.; Pavlikova, M.; Dobrota, D. Oxidative modifications of cardiac mitochondria and inhibition of cytochrome c oxidase activity by 4-hydroxynonenal (2007), Redox Rep., 12, 211-218.
[Piel 2008] Piel, D.A.; Deutschman, C.S.; Levy, R.J. Exogenous cytochrome C restores myocardial cytochrome oxidase activity into the late phase of sepsis (2008), Shock, 29, 612-616.
[Ammari 2008] Ammari, M.; Lecomte, A.; Sakly, M.; Abdelmelek, H.; de-Seze, R. Exposure to GSM 900 MHz electromagnetic fields affects cerebral cytochrome c oxidase activity (2008), Toxicology, 250, 70-74.
[Calo-Mata 2009] Calo-Mata, P.; Pascoal, A.; Fernandez-No, I.; Boehme, K.; Gallardo, J.M.; Barros-Velazquez, J. Evaluation of a novel 16S rRNA/tRNAVal mitochondrial marker for the identification and phylogenetic analysis of shrimp species belonging to the superfamily Penaeoidea (2009), Anal. Biochem., 391, 127-134.
[Bernroitner 2009] Bernroitner, M.; Tangl, D.; Lucini, C.; Furtmueller, P.G.; Peschek, G.A.; Obinger, C. Cyanobacterial cytochrome c(M): probing its role as electron donor for Cu(A) of cytochrome c oxidase (2009), Biochim. Biophys. Acta, 1787, 135-143.
[Bera 2009] Bera, S.; Ray, M. The transcriptional cascade associated with creatine kinase down-regulation and mitochondrial biogenesis in mice sarcoma (2009), Cell. Mol. Biol. Lett., 14, 481-496.
[Collman 2009a] Collman, J.P.; Dey, A.; Barile, C.J.; Ghosh, S.; Decreau, R.A. Inhibition of electrocatalytic O(2) reduction of functional CcO models by competitive, non-competitive, and mixed inhibitors (2009), Inorg. Chem., 48, 10528-10534.
[Bundschuh 2009] Bundschuh, F.A.; Hannappel, A.; Anderka, O.; Ludwig, B. Surf1, associated with Leigh syndrome in humans, is a heme-binding protein in bacterial oxidase biogenesis (2009), J. Biol. Chem., 284, 25735-25741.
[Chowanadisai 2010] Chowanadisai, W.; Bauerly, K.A.; Tchaparian, E.; Wong, A.; Cortopassi, G.A.; Rucker, R.B. Pyrroloquinoline quinone stimulates mitochondrial biogenesis through CREB phosphorylation and increased PGC-1{alpha} expression (2010), J. Biol. Chem., 285, 142-152.
[Breton 2009] Breton, S.; Stewart, D.T.; Blier, P.U. Role-reversal of gender-associated mitochondrial DNA affects mitochondrial function in Mytilus edulis (Bivalvia: Mytilidae) (2009), J. Exp. Zool. B Mol. Dev. Evol., 312, 108-117.
[Arciello 2010] Arciello, M.; Capo, C.R.; Cozzolino, M.; Ferri, A.; Nencini, M.; Carri, M.T.; Rossi, L. Inactivation of cytochrome c oxidase by mutant SOD1s in mouse motoneuronal NSC-34 cells is independent from copper availability but is because of nitric oxide (2010), J. Neurochem., 112, 183-192.
[Braun 2009] Braun, H.P.; Sunderhaus, S.; Boekema, E.J.; Kouril, R. Chapter 10 purification of the cytochrome C reductase/cytochrome C oxidase super complex of yeast mitochondria (2009), Methods Enzymol., 456, 183-190.
[Cannino 2009] Cannino, G.; Ferruggia, E.; Rinaldi, A.M. Proteins participating to the post-transcriptional regulation of the mitochondrial cytochrome c oxidase subunit IV via elements located in the 3UTR (2009), Mitochondrion, 9, 471-480.
[Antequera 2009] Antequera, D.; Vargas, T.; Ugalde, C.; Spuch, C.; Molina, J.A.; Ferrer, I.; Bermejo-Pareja, F.; Carro, E. Cytoplasmic gelsolin increases mitochondrial activity and reduces Abeta burden in a mouse model of Alzheimers disease (2009), Neurobiol. Dis., 36, 42-50.
[Collman 2009c] Collman, J.P.; Dey, A.; Yang, Y.; Ghosh, S.; Decreau, R.A. O2 reduction by a functional heme/nonheme bis-iron NOR model complex (2009), Proc. Natl. Acad. Sci. USA, 106, 10528-10533.
[Koepke 2009] Koepke, J.; Olkhova, E.; Angerer, H.; Mueller, H.; Peng, G.; Michel, H. High resolution crystal structure of Paracoccus denitrificans cytochrome c oxidase: new insights into the active site and the proton transfer pathways (2009), Biochim. Biophys. Acta, 1787, 635-645.
[Ramzan 2010] Ramzan, R.; Staniek, K.; Kadenbach, B.; Vogt, S. Mitochondrial respiration and membrane potential are regulated by the allosteric ATP-inhibition of cytochrome c oxidase (2010), Biochim. Biophys. Acta, 1797, 1672-1680.
[Wishkerman 2011] Wishkerman, A.; Greiner, S.; Ghyczy, M.; Boros, M.; Rausch, T.; Lenhart, K.; Keppler, F. Enhanced formation of methane in plant cell cultures by inhibition of cytochrome c oxidase (2011), Plant Cell Environ., 34, 457-464.
[Ren 2010] Ren, J.C.; Rebrin, I.; Klichko, V.; Orr, W.C.; Sohal, R.S. Cytochrome c oxidase loses catalytic activity and structural integrity during the aging process in Drosophila melanogaster (2010), Biochem. Biophys. Res. Commun., 401, 64-68.
[Unitt 2010] Unitt, D.; Hollis, V.; Palacios-Callender, M.; Frakich, N.; Moncada, S. Inactivation of nitric oxide by cytochrome c oxidase under steady-state oxygen conditions (2010), Biochim. Biophys. Acta, 1797, 371-377.
[Kim 2012] Kim, Y.C.; Hummer, G. Proton-pumping mechanism of cytochrome c oxidase: a kinetic master-equation approach (2012), Biochim. Biophys. Acta, 1817, 526-536.
[Kabashima 2010] Kabashima, Y.; Ueda, N.; Sone, N.; Sakamoto, J. Mutation analysis of the interaction of B-type cytochrome c oxidase with its natural substrate cytochrome c-551 (2010), J. Biosci. Bioeng., 109, 325-330.
[Hiser 2013] Hiser, C.; Buhrow, L.; Liu, J.; Kuhn, L.; Ferguson-Miller, S. A conserved amphipathic ligand binding region influences K-path-dependent activity of cytochrome C oxidase (2013), Biochemistry, 52, 1385-1396 .
[Kozuch 2013] Kozuch, J.; von der Hocht, I.; Hilbers, F.; Michel, H.; Weidinger, I.M. Resonance Raman characterization of the ammonia-generated oxo intermediate of cytochrome c oxidase from Paracoccus denitrificans (2013), Biochemistry, 52, 6197-6202 .
[Kovarova 2016] Kovarova, N.; Pecina, P.; Nuskova, H.; Vrbacky, M.; Zeviani, M.; Mracek, T.; Viscomi, C.; Houstek, J. Tissue- and species-specific differences in cytochrome c oxidase assembly induced by SURF1 defects (2016), Biochim. Biophys. Acta, 1862, 705-715 .
[Trubitsina 2015] Trubitsina, L.I.; Tishchenko, S.V.; Gabdulkhakov, A.G.; Lisov, A.V.; Zakharova, M.V.; Leontievsky, A.A. Structural and functional characterization of two-domain laccase from Streptomyces viridochromogenes (2015), Biochimie, 112, 151-159 .
[Sedlak 2014] Sedlak, E.; Varhac, R.; Musatov, A.; Robinson, N.C. The kinetic stability of cytochrome C oxidase effect of bound phospholipid and dimerization (2014), Biophys. J., 107, 2941-2949 .
[Torras 2017] Torras, J.; Maccarrone, M.; Dainese, E. Molecular dynamics study on the apo- and holo-forms of 5-lipoxygenase (2017), Biotechnol. Appl. Biochem., 65, 54-61.
[Tarasenko 2017] Tarasenko, T.N.; Pacheco, S.E.; Koenig, M.K.; Gomez-Rodriguez, J.; Kapnick, S.M.; Diaz, F.; Zerfas, P.M.; Barca, E.; Sudderth, J.; DeBerardinis, R.J.; Covian, R.; Balaban, R.S.; DiMauro, S.; McGuire, P.J. Cytochrome c oxidase activity is a metabolic checkpoint that regulates cell fate decisions during T cell activation and differentiation (2017), Cell Metab., 25, 1254-1268 .
[Radin 2015] Radin, I.; Mansilla, N.; Roedel, G.; Steinebrunner, I. The Arabidopsis COX11 homolog is essential for cytochrome c oxidase activity (2015), Front. Plant Sci., 6, 1091 .
[Xie 2014] Xie, H.; Buschmann, S.; Langer, J.D.; Ludwig, B.; Michel, H. Biochemical and biophysical characterization of the two isoforms of cbb3-type cytochrome c oxidase from Pseudomonas stutzeri (2014), J. Bacteriol., 196, 472-482 .
[Petrosillo 2013] Petrosillo, G.; De Benedictis, V.; Ruggiero, F.M.; Paradies, G. Decline in cytochrome c oxidase activity in rat-brain mitochondria with aging. Role of peroxidized cardiolipin and beneficial effect of melatonin (2013), J. Bioenerg. Biomembr., 45, 431-440 .
[Kohlstaedt 2016] Kohlstaedt, M.; Buschmann, S.; Xie, H.; Resemann, A.; Warkentin, E.; Langer, J.D.; Michel, H. Identification and characterization of the novel subunit CcoM in the cbb3-cytochrome c oxidase from Pseudomonas stutzeri ZoBell (2016), mBio, 7, e01921-15 .
[Zuo 2013] Zuo, X.; Dong, D.; Sun, M.; Xie, H.; Kang, Y.J. Homocysteine restricts copper availability leading to suppression of cytochrome C oxidase activity in phenylephrine-treated cardiomyocytes (2013), PLoS ONE, 8, e67549 .
[Bhargava 2016] Bhargava, S.; Chouhan, S. Diazotrophic specific cytochrome c oxidase required to overcome light stress in the cyanobacterium Nostoc muscorum (2016), World J. Microbiol. Biotechnol., 32, 2-2 .
[Gaviraghi 2019] Gaviraghi, A.; Correa Soares, J.; Mignaco, J.; Fontes, C.; Oliveira, M. Mitochondrial glycerol phosphate oxidation is modulated by adenylates through allosteric regulation of cytochrome c oxidase activity in mosquito flight muscle (2019), Insect Biochem. Mol. Biol., 114, 103226 .
[Durand 2018] Durand, A.; Bourbon, M.L.; Steunou, A.S.; Khalfaoui-Hassani, B.; Legrand, C.; Guitton, A.; Astier, C.; Ouchane, S. Biogenesis of the bacterial cbb3 cytochrome c oxidase Active subcomplexes support a sequential assembly model (2018), J. Biol. Chem., 293, 808-818 .
[Shinzawa-Itoh 2019] Shinzawa-Itoh, K.; Sugimura, T.; Misaki, T.; Tadehara, Y.; Yamamoto, S.; Hanada, M.; Yano, N.; Nakagawa, T.; Uene, S.; Yamada, T.; Aoyama, H.; Yamashita, E.; Tsukihara, T.; Yoshikawa, S.; Muramoto, K. Monomeric structure of an active form of bovine cytochrome c oxidase (2019), Proc. Natl. Acad. Sci. USA, 116, 19945-19951 .
[Schaefer 2018] Schaefer, J.; Dawitz, H.; Ott, M.; Aedelroth, P.; Brzezinski, P. Regulation of cytochrome c oxidase activity by modulation of the catalytic site (2018), Sci. Rep., 8, 11397 .